Subunit: PTPRA
Organism: Homo sapiens

Complexes listed under this subunit:
- PTPRA homodimer complex: PTPRA x2 [CORUM, PDB; PMID 11401727; PDB:6uzt]